CALM2: innate immunity interactions
Curated in InnateDB. Organism: Homo sapiens.

NDUFAF1 physically interacts with CALM2 (physical interaction). tandem affinity purification, kidney cell line, PMID 17344420